Pathway figure: Action of bisphosphonates on osteoblasts and osteocytes
Paper: In vitro and in vivo studies using non-traditional bisphosphonates. Lilian I. Plotkin, et al. Bone. ;134:115301-115301. PMC7138726, F1

Caption: Bisphosphonates, likely through binding to a membrane-bound phosphatase, induce the opening of Cx43 hemichannels, leading to the activation of the Src/MEK/ERKs signaling pathway in the cytoplasm of osteoblasts and osteocytes. Activated ERKs phosphorylate p90RSK, which in turn phosphorylates and inactivates the pro-apoptotic protein BAD. p90RSK also phosphorylates C/EBPβ leading to the formation of a caspase-binding domain that prevents caspase activation and apoptosis.
